2-(9Z-octadecenoyl)-glycerol + octanoyl-CoA = 1-octanoyl-2-(9Z-octadecenoyl)-glycerol + CoA
Rhea reaction RHEA:77539

Left side:
- 2-(9Z-octadecenoyl)-glycerol [2-oleoylglycerol]: CHEBI:73990; formula C21H40O4, charge 0; SMILES CCCCCCCC/C=C\CCCCCCCC(=O)OC(CO)CO
- octanoyl-CoA [octanoyl-CoA(4−)]: CHEBI:57386; formula C29H46N7O17P3S, charge -4; SMILES CCCCCCCC(=O)SCCNC(=O)CCNC(=O)[C@H](O)C(C)(C)COP(=O)([O-])OP(=O)([O-])OC[C@H]1O[C@@H](n2cnc3c(N)ncnc32)[C@H](O)[C@@H]1OP(=O)([O-])[O-]
Right side:
- 1-octanoyl-2-(9Z-octadecenoyl)-glycerol [1-octanoyl-2-oleoylglycerol]: CHEBI:197391; formula C29H54O5, charge 0; SMILES CCCCCCCC/C=C\CCCCCCCC(=O)OC(CO)COC(=O)CCCCCCC
- CoA [coenzyme A(4−)]: CHEBI:57287; formula C21H32N7O16P3S, charge -4; SMILES CC(C)(COP(=O)([O-])OP(=O)([O-])OC[C@H]1O[C@@H](n2cnc3c(N)ncnc32)[C@H](O)[C@@H]1OP(=O)([O-])[O-])[C@@H](O)C(=O)NCCC(=O)NCCS
Reaction SMILES (left to right): CCCCCCCC/C=C\CCCCCCCC(=O)OC(CO)CO.CCCCCCCC(=O)SCCNC(=O)CCNC(=O)[C@H](O)C(C)(C)COP(=O)([O-])OP(=O)([O-])OC[C@H]1O[C@@H](N2C=NC3=C2N=CN=C3N)[C@H](O)[C@@H]1OP(=O)([O-])[O-]>>CCCCCCCC/C=C\CCCCCCCC(=O)OC(CO)COC(=O)CCCCCCC.CC(C)(COP(=O)([O-])OP(=O)([O-])OC[C@H]1O[C@@H](N2C=NC3=C2N=CN=C3N)[C@H](O)[C@@H]1OP(=O)([O-])[O-])[C@@H](O)C(=O)NCCC(=O)NCCS
Status: approved, chemically balanced.
Gene Ontology function: GO:0003846 2-acylglycerol O-acyltransferase activity
Specific form of: a 2-acylglycerol + an acyl-CoA = a 1,2-diacylglycerol + CoA (RHEA:16741)

Enzymes curated in Swiss-Prot (5 proteins, 3 organisms):
- Homo sapiens (Human): MOGAT2, 2-acylglycerol O-acyltransferase 2 (Q3SYC2; physiological direction left-to-right; experimental; PMID:12621063); MOGAT1, 2-acylglycerol O-acyltransferase 1 (Q96PD6; physiological direction left-to-right; by similarity)
- Mus musculus (Mouse): Mogat2, 2-acylglycerol O-acyltransferase 2 (Q80W94; physiological direction left-to-right; experimental; PMID:12730219); Mogat1, 2-acylglycerol O-acyltransferase 1 (Q91ZV4; physiological direction left-to-right; experimental; PMID:12621063)
- Bos taurus (Bovine): MOGAT1, 2-acylglycerol O-acyltransferase 1 (Q70VZ7; physiological direction left-to-right; by similarity)

Literature: PMID:12621063
